A lipid-related gene of Danio rerio (LIPID MAPS Proteome Database).

KEGG pathways: Acylglycerol degradation; Glycerolipid metabolism; Metabolic pathways
Reactome pathways: Acyl chain remodeling of DAG and TAG; Arachidonate production from DAG; Effects of PIP2 hydrolysis; G alpha (q) signalling events; GPCR downstream signaling; Gastrin-CREB signalling pathway via PKC and MAPK; Glycerophospholipid biosynthesis; Hemostasis; Hormone-sensitive lipase (HSL)-mediated triacylglycerol hydrolysis; Lipid digestion, mobilization, and transport; Metabolism; Metabolism of lipids and lipoproteins; Phospholipid metabolism; Platelet activation, signaling and aggregation; Signal Transduction; Signaling by GPCR
Domains: Alpha/Beta hydrolase fold; Alpha/beta hydrolase fold-1; Lysophospholipase_put

This is mgll, monoglyceride lipase (Danio rerio).